RHEA:31011: camelliol C synthase

Enzyme classification: EC 5.4.99.38, camelliol C synthase
Equation: (S)-2,3-epoxysqualene = camelliol C
Left side:
- (S)-2,3-epoxysqualene: CHEBI:15441; formula C30H50O, charge 0; SMILES CC(C)=CCC/C(C)=C/CC/C(C)=C/CC/C=C(\C)CC/C=C(\C)CC[C@@H]1OC1(C)C
Right side:
- camelliol C: CHEBI:62452; formula C30H50O, charge 0; SMILES CC(C)=CCC/C(C)=C/CC/C(C)=C/CC/C=C(\C)CC[C@@H]1C(C)=CC[C@H](O)C1(C)C
Reaction SMILES (left to right): CC(C)=CCC/C(C)=C/CC/C(C)=C/CC/C=C(\C)CC/C=C(\C)CC[C@@H]1OC1(C)C>>CC(C)=CCC/C(C)=C/CC/C(C)=C/CC/C=C(\C)CC[C@@H]1C(C)=CC[C@H](O)C1(C)C
Status: approved, chemically balanced.
Gene Ontology function: GO:0090438 camelliol C synthase activity
Cross-references: KEGG R09713; MetaCyc RXN-12330

Enzymes curated in Swiss-Prot (1 proteins, 1 organisms):
- Arabidopsis thaliana (Mouse-ear cress): CAMS1, Camelliol C synthase (P0C8Y0; experimental; PMID:17985917)

Literature: PMID:17985917
